Curated chemical-gene interactions, Comparative Toxicogenomics Database
Organism: Danio rerio

Effects on cell and tissue processes:
- [acetochlor results in increased membrane lipid catabolic process] which results in increased abundance of the compound, in Embryo, Nonmammalian (PMID 39240656)

Compound: 4-hydroxy-2-nonenal (MeSH C027576)
